Regulon: UreR regulon
Organism: Ralstonia solanacearum GMI1000
Source: RegPrecise 3
Regulator type: Transcription factor
Size: 5 genes in 1 operons
Method: comparative genomics reconstruction; positions are relative to the first gene's start codon
Regulator family: GntR/Others
Regulator locus tag: RS01502
Regulog: UreR - Ralstonia

Regulated operons:
- ureR-ureA-ureB-ureC-ureD. Site: ACCGGTCAGACCACG at -41 (score 4.9). Genes: ureR (RS01502): Transcriptional regulator, GntR family; ureA (RS01501): amino acid ABC transporter, periplasmic substrate-binding protein; ureB (RS01500): Amino acid ABC transporter, permease protein; ureC (RS01499): Amino acid ABC transporter, permease protein; ureD (RS01498): Amino acid ABC transporter, ATP-binding protein.
